Reaction: 2 H(+) + 2 Reduced-ferredoxins + O2 + choline = 2 Oxidized-ferredoxins + betaine aldehyde hydrate + H2O
Mass and charge balanced.
Compounds:
- H(+) (MNXM1; mnx:PROTON), H, charge 1, SMILES [H+]
- Reduced-ferredoxins (MNXM681091; seedM:cpd28082), Fe2S2*8, charge 5, SMILES [*][*][Fe+2]1([*][*])S[Fe+3]([*][*])([*][*])S1
- O2 (MNXM735438; chebi:15379), O2, charge 0, SMILES O=O
- choline (MNXM90; chebi:15354), C5H14NO, charge 1, SMILES C[N+](C)(C)CCO
- Oxidized-ferredoxins (MNXM588581; seedM:cpd27757), Fe2S2*8, charge 6, SMILES [*][*][Fe+3]1([*][*])S[Fe+3]([*][*])([*][*])S1
- betaine aldehyde hydrate (MNXM7131; chebi:15870), C5H14NO2, charge 1, SMILES C[N+](C)(C)CC(O)O
- H2O (WATER; mnx:WATER), H2O, charge 0, SMILES [H]O[H]

The same reaction in each source database:
- ModelSEED: O2 + 2 H+ + Choline + 2 Reduced-ferredoxins = H2O + Betaine aldehyde hydrate + 2 Oxidized-ferredoxins

Names: choline,reduced-ferredoxin:oxygen oxidoreductase; RXN1F-357.c; choline monooxygenase; RXN1F-357.d
EC numbers: 1.14.15.7 (choline monooxygenase)
Source identifiers: ModelSEED rxn26519, ModelSEED rxn26520
MetaNetX MNXR177787
